TNFAIP1: innate immunity interactions
Curated in InnateDB. Organism: Homo sapiens.

RHOB interacts with TNFAIP1 (physical association). two hybrid, PMID 19637314; anti tag coimmunoprecipitation, epithelial cell, cervical cancer cell line, PMID 19637314; affinity chromatography technology, PMID 19637314